diniconazole
Homo sapiens, Comparative Toxicogenomics Database, MeSH C049346

Diniconazole affects the activity of protein:
- CYP2C19 (PMID 23611293)

Diniconazole binds to protein alternative form:
- CYP2C9 (PMID 29621561)

Diniconazole results in decreased localization of protein:
- SOX17 (PMID 24154490)

Interactions in context:
- diniconazole inhibits the reaction [[6-fluorotestosterone co-treated with Norgestrel] binds to and results in increased activity of AR protein] (PMID 33049310)
- diniconazole binds to and results in increased activity of ESR1 protein (PMID 33049310)
- diniconazole binds to and results in increased activity of ESR2 protein (PMID 33049310)
- diniconazole binds to and results in increased activity of NR1I2 protein (PMID 33049310)
- diniconazole binds to and results in increased activity of PPARG protein (PMID 33049310)
- diniconazole binds to and results in increased activity of THRA protein (PMID 33049310)

Effects on cell and tissue processes:
- diniconazole results in decreased positive regulation of protein import into nucleus, in Pluripotent Stem Cells, Cells, Cultured (PMID 24154490)
- diniconazole affects regulation of steroid biosynthetic process, in Adrenal Cortex, Cell Line, Tumor (PMID 26781511)
